C5a-C6a:C5a+*-*+O6a:C8y+O5a-C8y+O6a
KEGG reaction class RC02493 (atom-type changes at the reaction centre, the different atoms and the matched atoms)

[Substrate-product pairs]
Benzoate / Pyruvophenone

[Reactions]
Benzoate + Pyruvate <=> Pyruvophenone + CO2 (R09088)

[Pathways]
Biosynthesis of various alkaloids (rn00996)
Metabolic pathways (rn01100)
Biosynthesis of secondary metabolites (rn01110)
